Olfr951 (MGI:MGI:3030785)
GO-CAM causal activity model. Organism: Mus musculus.

Annotated activities:
- Or8g32 acts causally upstream of or within G protein-coupled receptor signaling pathway [sequence alignment: PMID 14611657]
- Or8g32 acts causally upstream of or within sensory perception of smell [sequence alignment: PMID 14611657]
- Or8g32 has olfactory receptor activity [sequence alignment: PMID 14611657]
Other statements:
- Or8g32 (located in membrane) [sequence alignment: PMID 14611657]